Text mining of the figure suggests these Homo sapiens genes: CREB3L1, ATF1, SREBF1, CREB5, NR1H3, ATF2, CREM, CREB3L3, FUT1, CREB3L2, CREB1, CREB3L4, WNT10B, CREB3

Caption: A regulatory commonality between differentiation of adipocytes and that of HSCs. Adipogenic transcriptional regulation shown in upper half is also involved in differentiation (quiescence) of HSCs. Necdin-Wnt pathway antagonizes this regulation by suppressing PPARγ.
Paper: Epigenetic cell fate regulation of hepatic stellate cells. Hidekazu Tsukamoto, et al. Hepatol Res. ;41(7):675-682. PMC4321904, F2
Pathway figure: Regulatory commonality between differentiation of adipocytes and that of HSCs
